Relations of Homo sapiens TMED3 in Comparative Toxicogenomics Database, through Pathway Commons
Gene-to-gene relations here were derived automatically, often by joining two papers through a shared chemical. They need not mean that one gene acts on the other.

TMED3 changes the state of AKT1; GSK3B.
TMED3 controls expression of CTNNB1.
TMED3 is affected by 5-aza-2'-deoxycytidine [PMID 23300844]; 5-azacytidine [PMID 20823114]; XAV939 [PMID 34758370]; benzo[a]pyrene [PMID 27901495]; cadmium atom [PMID 35301059]; cisplatin [PMID 23300844]; copper(II) sulfate [PMID 19549813]; doxorubicin [PMID 29803840]; hydralazine [PMID 17183730]; ivermectin [PMID 32959892]; lead(0) [PMID 28903495]; tebuconazole [PMID 30458266]; valproic acid [PMID 17183730].